# Essential Oils
KEGG BRITE hierarchy br08321

Dicot plants: asterids:
Apiaceae (carrot family)
  E00023  Fennel oil  Anethole [CPD:C10428]
  E00237  Caraway oil  (+)-Carvone [CPD:C11383]
  E00661  Coriander oil  Linalool [CPD:C11389 C11388]
  E00663  Galbanum oil  beta-Pinene [CPD:C09882]
  E00712  Anise oil  Anethole [CPD:C10428]
Asteraceae (daisy family)
  E00724  Roman chamomile oil  3-Methylpentyl isovalerate
  E00730  Tagetes oil  cis-beta-Ocimene
Ericaceae (heath family)
  E00736  Wintergreen oil  Methyl salicylate [CPD:C12305]
Lamiaceae (mint family)
  E00048  Mentha oil  l-Menthol [CPD:C00400]
  E00241  Peppermint oil  l-Menthol [CPD:C00400]
  E00244  Basil oil  Estragole [CPD:C10452]
  E00554  Lavender oil  Linalyl acetate [CPD:C09863], Linalool [CPD:C11389 C11388]
  E00555  Lavandin oil  Linalyl acetate [CPD:C09863], Linalool [CPD:C11389 C11388]
  E00659  Clary sage oil  Linalyl acetate [CPD:C09863]
  E00687  Origanum oil  Carvacrol [CPD:C09840]
  E00720  Patchouli oil  Patchouli alcohol [CPD:C09705]
  E00725  Rosemary oil  p-Cymene [CPD:C06575], Limonene [CPD:C06078]
  E00726  Sage oil (Dalmatian)  Thujone [CPD:C09906]
  E00728  Spearmint oil  Carvone [CPD:C01767 C11383]
  E00729  Spike oil  1,8-Cineole [CPD:C09844]
  E00731  Thyme oil  Thymol [CPD:C09908], p-Cymene [CPD:C06575]
  E00738  Sage oil (Spanish)  Camphor [CPD:C00809], Cineole [CPD:C09844 C16909]
Oleaceae (olive family)
  E00552  Jasmine oil  Isophytol, Benzyl benzoate [DR:D01138], Benzyl acetate [CPD:C15513]
  E00718  Osmanthus  cis-Linalool oxide, trans-Linalool oxide
Solanaceae (nightshade family)
  E00732  Tobacco oil

Dicot plants: rosids:
Fabaceae (pea family)
  E00234  Tolu balsam
Euphorbiaceae (spurge family)
  E00049  Castor oil
Rosaceae (rose family)
  E00235  Almond oil
  E00242  Rose oil  Citronellol [CPD:C09849 C11386]
Geraniaceae (geranium family)
  E00556  Geranium oil  Citronellol [CPD:C09849 C11386]
Cistaceae (rock-rose family)
  E00671  Labdanum oil  alpha-Pinene [CPD:C09880]
Myrtaceae (myrtle family)
  E00044  Eucalyptus oil  Eucalyptol [DR:D04115]
  E00182  Clove oil  Eugeniin [CPD:C10224]
  E00245  Bay oil  Eugenol [CPD:C10453]
  E00722  Pimento berry oil  Eugenol [CPD:C10453]
Burseraceae (frankincense family)
  E00677  Myrrh oil  Sesquiterpenoids
  E00682  Olibanum oil  alpha-Pinene [CPD:C09880]
  E00716  Olibanum oil (Somalia)  Octyl acetate
Rutaceae (rue family)
  E00039  Orange oil  Limonene [CPD:C06078]
  E00240  Lemon oil  Limonene [CPD:C06078], 1,8-Cineole [CPD:C09844], cis-beta-Ocimene
  E00553  Neroli oil  Linalool [CPD:C11389 C11388]
  E00558  Lime oil  Limonene [CPD:C06078]
  E00559  Bergamot oil  Limonene [CPD:C06078]
  E00560  Grapefruit Oil  Limonene [CPD:C06078]
  E00561  Amyris oil  Valerianol, beta-Eudesmol [CPD:C09664]
  E00562  Bitter orange oil  Limonene [CPD:C06078]
  E00721  Petitgrain bigarade oil  Linalyl acetate [CPD:C09863]

Dicot plants: others:
Santalaceae (Christmas mistletoe family)
  E00727  Sandalwood oil (East Indian)  alpha-Santalol [CPD:C09719]

Monocot plants:
Iridaceae (iris family)
  E00717  Orris oil  alpha-Irone [CPD:C09690]
Poaceae (grass family)
  E00557  Citronella oil (Java)  Citronellal [CPD:C17384]
  E00715  Citronella oil (Ceylon)  Citronellal [CPD:C17384]
  E00719  Palmarosa oil (India)  Geraniol [CPD:C01500]
  E00735  Vetiver oil  Zizanol
Zingiberaceae (ginger family)
  E00238  Cardamom oil  alpha-Terpinyl acetate [CPD:C12300], 1,8-Cineole [CPD:C09844]
  E00664  Ginger oil  Zingiberene [CPD:C09750]

Other flowering plants:
Schisandraceae (schisandra family)
  E00236  Star anise oil (China)  Anethole [CPD:C10428]
  E00713  Star anise oil (Vietnam)  Anethole [CPD:C10428]
Lauraceae (laurel family)
  E00085  Cinnamon oil  Cinnamaldehyde [CPD:C00903]
  E00247  Rosewood oil  Linalool [CPD:C11389 C11388]
  E00650  Cassia oil  Cinnamaldehyde [CPD:C00903]
  E00733  Cinnamon leaf oil  Eugenol [CPD:C10453]
Annonaceae (custard-apple family)
  E00563  Cananga oil  Sesquiterpenes
  E00737  Ylang Ylang oil  Benzyl acetate [CPD:C15513]
Myristicaceae (nutmeg family)
  E00680  Nutmeg oil (Indonesia)  alpha-Pinene [CPD:C09880]
Piperaceae (pepper family)
  E00246  Black pepper oil  Sabinene [CPD:C16777], Limonene [CPD:C06078]

Naked-seed plants:
Cupressaceae (cypress family)
  E00656  Cedarleaf oil  alpha-Thujone [CPD:C09906]
  E00657  Cedarwood oil (Texas)  Thujopsene [CPD:C09740]
  E00668  Juniper oil  Limonene [CPD:C06078]
  E00714  Cedarwood oil (Virginia)  Thujopsene [CPD:C09740]
Pinaceae (pine family)
  E00723  Pine oil  Terpineol [CPD:C16772 C17517 C17518]
  E00734  Turpentine oil  alpha-Pinene [CPD:C09880], beta-Pinene [CPD:C09882]

Fungi:
Ascomycetes
  E00681  Oakmoss oil (Yugoslavia)
